GPR183: pathway-derived functional interactions
Reactome functional interaction network. Organism: Homo sapiens.

GPR183 is acted on by [expression control] HOXA9, IRF4, MEF2C, NFKB1, POU2F2, SPI1, TCF12.
GPR183 is functionally linked, without direction, to [same complex, shared input] GNAI1, GNAI2, GNAI3, GNAT3, GNB1, GNG2.
GPR183 is inhibited by (-) [inhibition] GPSM1, GPSM3.